AMPK heterotrimer (inactive) (AMPK heterotrimer (duplicated, see AMPK))
Signalling relations curated in SPIKE. Organism: Homo sapiens.
Generated from Reactome AMPK_heterotrimer__inactive___nucleoplasm_1. Matched to Reactome AMPK heterotrimer:AMP [nucleoplasm]. Matched to Reactome Activated AMPK heterotrimer [nucleoplasm Transformation, translation and TRAIL: An unexpected intersection Cytokine & Growth Factor Reviews 19 (2008) 167?172

- Complex with members: PRKAA2, PRKAB2, PRKAG2
- Downstream: AMPK heterotrimer (inactive) activates (+) MLXIPL by phosphorylation. In the nucleus, activated AMPK phosphorylates serine residue 568 of ChREBP (Carbohydrate Response Element Binding Protein). Phosphorylated ChREBP does not bind to ChRE chromosomal DNA sequence elements and thus loses its ability to promote transcription of genes involved in glycolysis and lipogenesis.Generated from reactome catalysis AMP_activated_protein_kinase_activity_of_Activated_AMPK_heterotrimer__nucleoplasm_ and reaction Phosphorylation of ChREBP at Serine 568 by AMPK